Organism: Bacillus caldolyticus

Sub-pathway: (S)-lactate from pyruvate
Step 1 of 1: L-lactate dehydrogenase, gene ldh, UniProt Q59244, EC 1.1.1.27
  (S)-lactate + NAD(+) = pyruvate + NADH + H(+) [RHEA:23444]
  Regulation: Allosterically activated by fructose 1,6-bisphosphate (FBP).
  Location: Cytoplasm
  Evidence for the pathway: by sequence model

Pathway: pyruvate fermentation to lactate (fermentation) in Bacillus caldolyticus.
